Automatic matches of the figure's words to Homo sapiens gene names (unchecked): ARG1, DGAT1, MTOR, MROS, FAS

Caption: Cellular metabolism and regulators in ILCs and Th cells. Glucose metabolism drives the differentiation of CD4+ Th cells, which is regulated by the mTOR signaling pathway. Activated Th1, Th2, and Th17 cells rely on glycolysis and express high levels of GLUT1, a critical regulator of glycolysis in Th1 and Th17 cells, predominantly, although subset-dependent specificities also exist. While HIF-1α promotes Th17 cell polarization, PPAR-γ expression in Th2 cells enhances glycolysis and drives IL-9 production. In addition, ACC1-mediated de novo FAS is essential for the development of Th1 and Th17 cells in intestine as well as the pathogenic Th2 cells with high IL-33 expression and IL-5 production in lung and skin. ILC1 metabolism is largely unknown. However, NK cells can convert into ILC1-like cells mediated by TGF-β, which plays a role in the metabolic activity of cells. Thus, ILC1 metabolism could be linked to TGF-β–related metabolic activity changes, such as mTOR signaling and glucose and amino acid uptake. ILC2 preferentially metabolize fatty acids (FA) to fuel OXPHOS through FAO. Though glycolysis is not mainly utilized by ILC2, the level of glycolysis correlates with ILC2 function and is regulated by mTOR signaling, the glycolytic enzyme PKM2, and HIF-1α. Different from Th2 cells, the uptake of branched amino acids and arginine can also support OXPHOS in ILC2, which is required for ILC2 survival and IL-33–induced proliferation. Arg-1 is also a key metabolic checkpoint in ILC2, which promotes aerobic glycolysis and ILC2 proinflammatory function. Meanwhile, ILC2-derived IL-13 expression is mainly dependent on fatty acid uptake and FAO, through the upregulation of PPAR-α and fatty acid transport protein 6 (FATP6). ILC2 can also uptake external lipids and store them in lipid droplets, mediated by PPAR-γ and DGAT1. Like Th17 cells, mTORC1-HIF-1α axis regulates ILC3 proliferation and cytokine secretion. Similarly, ACC1 contributes to both ILC3 and Th17 effector function. In contrast, the level of mROS production in ILC3s is much higher than the level found in Th17 cells. This accumulation of mROS drives ILC3 activation, proliferation, and functions. In addition, distinct from Th17 cells, glucose and fatty acid metabolism are both upregulated in ILC3 after activation. Furthermore, G-protein-coupled receptor (GPCR) expression and L-arginine cytoplasmic levels in ILC3 participate in mTOR activation and influence colonic ILC3 proliferation and IL-22 production.
Paper: Metabolic features of innate lymphoid cells. Huiyang Yu, et al. J Exp Med. 2022 Nov 7;219(11):e20221140. PMC9617479, F3
Pathway figure: Metabolic features of innate lymphoid cells
